Calcyphosin (gene CAPS, UniProt Q0VCC0, BMDBP02740)

Organism: Bos taurus
Type: enzyme
General function: Involved in calcium ion binding
Specific function: Calcium-binding protein. May play a role in cellular signaling events (Potential).

Associated metabolites
Calcium